Benzophenoneidum
Homo sapiens, Comparative Toxicogenomics Database, MeSH D001576

Benzophenoneidum results in increased expression of protein:
- ALDH1A1, ANO6, ARAF, ATP6AP2, CCDC22, CCDC39, CD44, CHTF18, COMMD1, COPS7B, CUL3, DYNLT1, EIF4G3, FASTKD2, HOOK3, HSD17B7, HTT, IQGAP3, KIFAP3, MAP2K4, MBD3, NOA1, NUP62, PLCG1, PPP4R1, PRIM2, PROM1, PRORP, SHMT1, SRSF11, TBC1D15, TFAM, USP24, WASHC5 (PMID 28722353)

Interactions in context:
- ALDH1A1 protein promotes the reaction [Benzophenoneidum results in increased lipidation of and results in increased cleavage of MAP1LC3B protein] (PMID 28722353)
- Benzophenoneidum results in increased lipidation of and results in increased cleavage of MAP1LC3B protein (PMID 28722353)

Effects on cell and tissue processes:
- ALDH1A1 protein promotes the reaction [Benzophenoneidum results in increased cell aggregation], in Lung, Cell Line, Tumor (PMID 28722353)
- Benzophenoneidum results in increased cell aggregation, in Lung, Cell Line, Tumor (PMID 28722353)
- Benzophenoneidum results in increased DNA modification, in Spleen, Cell Line (PMID 34216473)
- ALDH1A1 protein promotes the reaction [Benzophenoneidum results in increased positive regulation of autophagy], in Lung, Cell Line, Tumor (PMID 28722353)
- Benzophenoneidum results in increased positive regulation of autophagy, in Lung, Cell Line, Tumor (PMID 28722353)
- ALDH1A1 protein promotes the reaction [Benzophenoneidum results in increased positive regulation of cell migration], in Lung, Cell Line, Tumor (PMID 28722353)
- Benzophenoneidum results in increased positive regulation of cell migration, in Lung, Cell Line, Tumor (PMID 28722353)
- Benzophenoneidum results in increased positive regulation of cell population proliferation, in Lung, Cell Line, Tumor (PMID 28722353)
